# mmu-miR-142a-5p

Organism: Mus musculus
Source: miRTarBase
Content: experimentally tested microRNA to target interactions; genes are those of the organism named

Repressed targets with strong evidence (3):
- Wwp1 (WW domain containing E3 ubiquitin protein ligase 1): Luciferase reporter assay (site UUCAUCAUUUUCUACUUUAUU, UUCAUCAUUUUCUAGUGUCUU); PMID 27085967
- Mfn1 (mitofusin 1): Luciferase reporter assay, Western blotting, RNA-seq, EMSA, Immunofluorescence, qRT-PCR, ELISA; PMID 31938072
- Becn1 (beclin 1, autophagy related): Luciferase reporter assay, Western blot; PMID 26784440

Weak evidence from HITS-CLIP, PMID 21258322 (6):
Zfp874b, Smtnl2, Six2, Fam227a, Nmrk2, Tmem69

Weak evidence from HITS-CLIP, PMID 23142080 (10):
- Abcg1 (ATP binding cassette subfamily G member 1)
- Anapc11 (anaphase promoting complex subunit 11)
- Cd28 (CD28 antigen)
- Cwc25 (CWC25 spliceosome-associated protein)
- Epha7 (Eph receptor A7)
- Nr1d2 (nuclear receptor subfamily 1, group D, member 2)
- Phf3 (PHD finger protein 3)
- Plcl1 (phospholipase C-like 1)
- Srgap1 (SLIT-ROBO Rho GTPase activating protein 1)
- Tapt1 (transmembrane anterior posterior transformation 1)

Weak evidence from HITS-CLIP, PMID 25083871 (6):
Pm20d2, Slc35a1, Sltm, Sort1, Uqcc4, Wnt11
